Organism: Homo sapiens
Source: OmniPath curated transcription factor targets

Targets, with the resources that list them (15):
- ANGPT1 (angiopoietin 1): CollecTRI, TRRUST; PMID 20707719
- ARL6IP5 (ARF like GTPase 6 interacting protein 5): CollecTRI, TRRUST; PMID 24157826
- BAX (BCL2 associated X, apoptosis regulator): CollecTRI, TRRUST; PMID 20707719
- BCL2 (BCL2 apoptosis regulator): CollecTRI, TRRUST; PMID 19895734, 20707719
- CASP3 (caspase 3): CollecTRI, TRRUST; PMID 19895734
- CCND1 (cyclin D1): CollecTRI, TRRUST; PMID 18399550
- CDKN1A (cyclin dependent kinase inhibitor 1A): CollecTRI, TRRUST; PMID 15882981, 20707719
- CDKN1B (cyclin dependent kinase inhibitor 1B): CollecTRI, TRRUST; PMID 18399550, 20707719
- CXCL8 (C-X-C motif chemokine ligand 8): CollecTRI, TRRUST; PMID 17848618, 20707719
- NGF (nerve growth factor): CollecTRI, TRRUST; PMID 22078444
- NTRK1 (neurotrophic receptor tyrosine kinase 1): CollecTRI, TRRUST; PMID 22078444
- PTGS2 (prostaglandin-endoperoxide synthase 2): CollecTRI, TRRUST; PMID 18399550
- SKP2 (S-phase kinase associated protein 2): CollecTRI, TRRUST; PMID 18399550
- SPP1 (secreted phosphoprotein 1): CollecTRI, TRRUST; PMID 17848618
- TP53 (tumor protein p53): CollecTRI, TRRUST; PMID 19895734

Transcription factor: ING4 (inhibitor of growth family member 4)
